Pathway: L-histidine degradation into L-glutamate
Organism: Shewanella loihica (strain ATCC BAA-1088 / PV-4)

Class: Amino-acid degradation

Sub-pathway: N-formimidoyl-L-glutamate from L-histidine
Step 3 of 3: Imidazolonepropionase, gene hutI (Shew_3759), UniProt A3QJH7, EC 3.5.2.7
  4-imidazolone-5-propanoate + H2O = N-formimidoyl-L-glutamate [RHEA:23660]
  Cofactors: Zn(2+), Fe(3+)
  Location: Cytoplasm
  Evidence for the pathway: by sequence model
